Drug: Chloral hydrate (JP19/USP)
KEGG drug D00265
Also called: Noctec (TN)

Properties:
- Formula: C2H3Cl3O2
- Exact mass: 163.9199
- Mol weight: 165.40

Efficacy:
- Antianxiety, Sedative-hypnotic

Classification:
- Anatomical Therapeutic Chemical (ATC) classification > N NERVOUS SYSTEM > N05 PSYCHOLEPTICS > N05C HYPNOTICS AND SEDATIVES > N05CC Aldehydes and derivatives > N05CC01 Chloral hydrate
- Therapeutic category of drugs in Japan > 1  Agents affecting nervous system and sensory organs > 11  Agents affecting central nervous system > 112  Hypnotics and sedatives, anxiolytics > 1123  Chloral hydrates
- Drugs listed in the Japanese Pharmacopoeia > Chemicals

Comment:
- Aldehyde derivative, Chloral derivative
- Same as: C06899
- Therapeutic category: 1123
- ATC code: N05CC01
- Product: D00265<JP>

Cross-references:
- CAS: 302-17-0
- PubChem: 7847331
- ChEBI: 28142
- LigandBox: D00265
- J-GLOBAL: J1.517B
